TRIM10
Type: protein
Organism: Homo sapiens
Identifier: Q9UDY6
Protein name: E3 ubiquitin-protein ligase TRIM10

Curated causal relations that act on it:
1. Ub:E2 (complex: E2 conjugating enzyme, Ubiquitin) up-regulates the activity of TRIM10 by ubiquitination.
  Evidence (PMID 34199813; Homo sapiens): The ubiquitination process is mediated sequentially by three classes of enzymes consisting of a Ub-activating enzyme E1, a Ub-conjugating enzyme E2, and a Ub ligase E3. Ub is first activated by E1 in an adenosine 5′-triphosphate (ATP)-dependent manner t